PREPL (Homo sapiens): relations recorded in Comparative Toxicogenomics Database
Pathway Commons computed the links between genes from records about chemicals. Many just mean that two genes share a chemical or a treatment in the cited papers.

PREPL has its expression controlled by TP53 [PMID 15016801].
PREPL has its state changed by ABCB1 [PMID 25728017, 28903495]; ALAD [PMID 16341691, 19515364, 20510440, 28903495, 30025905, 30081045]; ALDH2 [PMID 28212632, 28903495]; BACH1 [PMID 28903495, 36096218]; GCLM [PMID 25728017, 28903495]; GSTT1 [PMID 25728017, 28903495]; HECTD4 [PMID 28212632, 28903495]; MT2A [PMID 22005883, 28903495]; MYL2 [PMID 28212632, 28903495]; SLC11A2 [PMID 25483413, 28903495]; SLC4A7 [PMID 17687451, 28903495]; STIM1 [PMID 24953315, 28903495]; TRPC1 [PMID 24953315, 28903495]; VDR [PMID 19515364, 20692022, 23433214, 28903495].
PREPL is affected by 2,3,7,8-tetrachlorodibenzodioxine [PMID 29704546]; 2-methylcholine [PMID 21179406]; 5-fluorouracil; Arsenic [PMID 25304211]; CGP 52608 [PMID 28238834]; CH-223191 [PMID 29704546]; Copper [PMID 20971185]; Lactic Acid [PMID 30851411]; Salinomycin [PMID 19682730]; acrolein [PMID 32699268]; all-trans-retinoic acid [PMID 33167477]; alpha-pinene [PMID 32699268]; aristolochic acid A [PMID 33212167]; asbestos [PMID 17297452]; benzo[a]pyrene [PMID 27901495]; bisphenol A [PMID 25181051, 29275510, 35598803]; cadmium dichloride [PMID 26472689]; carbamazepine [PMID 25979313]; cobalt dichloride [PMID 19376846]; cocaine [PMID 16710320]; cyclosporin A [PMID 20106945]; diethylstilbestrol [PMID 36621641]; entinostat [PMID 27188386]; ethyl methanesulfonate [PMID 23649840]; folic acid [PMID 21867686].
PREPL is affected by formaldehyde [PMID 23649840]; heroin [PMID 16710320]; hydrogen peroxide [PMID 18951874, 21179406]; isotretinoin [PMID 20436886]; ivermectin [PMID 32959892]; lead(0) [PMID 28903495]; methyl methanesulfonate [PMID 23649840, 26011545]; methylparaben [PMID 31745603]; nickel atom [PMID 23195993]; nickel dichloride [PMID 17312168]; ozone [PMID 32699268]; paracetamol [PMID 21420995]; tert-butyl hydroperoxide [PMID 15336504]; thimerosal [PMID 27188386]; trichostatin A [PMID 28542535]; valproic acid [PMID 29154799]; volatile organic compound [PMID 32699268].
PREPL is in a complex with RORA.